Possible Homo sapiens genes, matched automatically to the figure's text: MTOR, IL1B, IL6

Caption: The prosed schematic proposed mechanism underlying the impact of DDP4 inhibition on protecting the cell from apoptosis and oxidative stress through regulating the PI3K/AKT/m-TOR signaling pathway. AHS = acute hemorrhagic stroke; DDP4D = DDP4 deficiency; IL= interleukin.
Paper: Dipeptidyl Peptidase-4 deficiency effectively protects the brain and neurological function in rodent after acute Hemorrhagic Stroke. Hon-Kan Yip, et al. Int J Biol Sci. 2020;16(16):3116-3132. PMC7645992, Figure 10
Pathway figure: Prosed schematic proposed mechanism underlying the impact of DDP4 inhibition on protecting the cell from apoptosis and oxidative stress through regulating the PI3K/AKT/m-TOR signaling pathway
